Organism: Haloquadratum walsbyi (strain DSM 16790 / HBSQ001)

Sub-pathway: beta-alanine from L-aspartate
Step 1 of 1: Aspartate 1-decarboxylase, gene panD (HQ_2363A), UniProt Q18HQ3, EC 4.1.1.11
  L-aspartate + H(+) = beta-alanine + CO2 [RHEA:19497]
  Cofactors: pyruvate
  Location: Cytoplasm
  Function: Catalyzes the pyruvoyl-dependent decarboxylation of aspartate to produce beta-alanine.
  Evidence for the pathway: by sequence model

Pathway: (R)-pantothenate biosynthesis (cofactor biosynthesis) in Haloquadratum walsbyi (strain DSM 16790 / HBSQ001).
